Equation: an N-(2R-hydroxy-very-long-chain fatty acyl)-(R)-4-hydroxysphingoid base + a 1,2-diacyl-sn-glycero-3-phospho-(1D-myo-inositol) = a 1D-myo-inositol-1-phospho-N-[(R)-2-hydroxy-very-long-chain fatty acyl]-(R)-4-hydroxysphingoid base + a 1,2-diacyl-sn-glycerol
Left side:
- an N-(2R-hydroxy-very-long-chain fatty acyl)-(R)-4-hydroxysphingoid base [N-[(R)-2-hydroxy-very-long-chain fatty acyl]-(R)-4-hydroxysphingoid base]: CHEBI:155886; formula C6H11NO5R2, charge 0; SMILES *[C@@H](O)C(=O)N[C@@H](CO)[C@H](O)[C@@H](*)O
- a 1,2-diacyl-sn-glycero-3-phospho-(1D-myo-inositol) [1-phosphatidyl-1D-myo-inositol(1−)]: CHEBI:57880; formula C11H16O13PR2, charge -1; SMILES *C(=O)OC[C@H](COP(=O)([O-])O[C@@H]1[C@H](O)[C@H](O)[C@@H](O)[C@H](O)[C@H]1O)OC(*)=O
Right side:
- a 1D-myo-inositol-1-phospho-N-[(R)-2-hydroxy-very-long-chain fatty acyl]-(R)-4-hydroxysphingoid base [1D-myo-inositol-1-phospho-N-[(R)-2-hydroxy-very-long-chain fatty acyl]-(R)-4-hydroxysphingoid base(1−)]: CHEBI:155926; formula C12H21NO13PR2, charge -1; SMILES [1*][C@@H](O)[C@@H](O)[C@H](COP(=O)([O-])O[C@@H]1[C@H](O)[C@H](O)[C@@H](O)[C@H](O)[C@H]1O)NC(=O)[C@@H]([2*])O
- a 1,2-diacyl-sn-glycerol [1,2-diacyl-sn-glycerol]: CHEBI:17815; formula C5H6O5R2, charge 0; SMILES [1*]C(=O)OC[C@H](CO)OC([2*])=O
Reaction SMILES (left to right): *[C@@H](O)C(=O)N[C@@H](CO)[C@H](O)[C@@H](*)O.*C(=O)OC[C@H](COP(=O)([O-])O[C@@H]1[C@H](O)[C@H](O)[C@@H](O)[C@H](O)[C@H]1O)OC(*)=O>>[1*][C@@H](O)[C@@H](O)[C@H](COP(=O)([O-])O[C@@H]1[C@H](O)[C@H](O)[C@@H](O)[C@H](O)[C@H]1O)NC(=O)[C@@H]([2*])O.[1*]C(=O)OC[C@H](CO)OC([2*])=O
Status: approved, chemically balanced.
Specific form of: an N-(2-hydroxy-very-long-chain fatty acyl)-(R)-4-hydroxysphingoid base + a 1,2-diacyl-sn-glycero-3-phospho-(1D-myo-inositol) = an inositol-1-phospho-N-(2-hydroxy-very-long-chain fatty acyl)-4R-hydroxysphingoid base + a 1,2-diacyl-sn-glycerol (RHEA:64592)

Enzymes curated in Swiss-Prot (3 proteins, 2 organisms):
- Arabidopsis thaliana (Mouse-ear cress): GINT1 (Q84WB7; physiological direction left-to-right; experimental; PMID:29760197); IPCS2 (Q9SH93; physiological direction left-to-right; experimental; PMID:19001565)
- Saccharomyces cerevisiae (strain ATCC 204508 / S288c) (Baker's yeast): AUR1 (P36107; physiological direction left-to-right; experimental; PMID:10888667)

Literature: PMID:19726565, PMID:12941304, PMID:19001565, PMID:10888667, PMID:9092515

Enzyme classification: EC 2.7.1.227, inositol phosphorylceramide synthase
Comment: The 2-hydroxy group on the very long-chain fatty acid (VLFA) is believed to be in (R) configuration but the compound has actually not been purified and characterized.
Rhea entry RHEA:64536.
